Pathway: glycine biosynthesis
Organism: Pectobacterium atrosepticum (strain SCRI 1043 / ATCC BAA-672) (Erwinia carotovora subsp. atroseptica)

Class: Amino-acid biosynthesis

Sub-pathway: glycine from L-serine
Step 1 of 1: Serine hydroxymethyltransferase 1, gene glyA1 (ECA3250), UniProt Q6D246, EC 2.1.2.1
  (6R)-5,10-methylene-5,6,7,8-tetrahydrofolate + glycine + H2O = (6S)-5,6,7,8-tetrahydrofolate + L-serine [RHEA:15481]
  Cofactors: pyridoxal 5'-phosphate
  Location: Cytoplasm
  Function: Catalyzes the reversible interconversion of serine and glycine with tetrahydrofolate (THF) serving as the one-carbon carrier. This reaction serves as the major source of one-carbon groups required for the biosynthesis of purines, thymidylate, methionine, and other important biomolecules. Also exhibits THF-independent aldolase activity toward beta-hydroxyamino acids, producing glycine and aldehydes, via a retro-aldol mechanism.
  Evidence for the pathway: by sequence model
Step 1 of 1: Serine hydroxymethyltransferase 2, gene glyA2 (ECA4046), UniProt Q6CZV5, EC 2.1.2.1
  (6R)-5,10-methylene-5,6,7,8-tetrahydrofolate + glycine + H2O = (6S)-5,6,7,8-tetrahydrofolate + L-serine [RHEA:15481]
  Cofactors: pyridoxal 5'-phosphate
  Location: Cytoplasm
  Evidence for the pathway: by sequence model
